Organism: Halorhabdus utahensis (strain DSM 12940 / JCM 11049 / AX-2)

Member: 2-phospho-L-lactate guanylyltransferase, gene cofC (Huta_1302), UniProt C7NN78, EC 2.7.7.68
  (2S)-2-phospholactate + GTP + H(+) = (2S)-lactyl-2-diphospho-5'-guanosine + diphosphate [RHEA:63424]
  Evidence for the pathway: by sequence model

Pathway: coenzyme F420 biosynthesis (cofactor biosynthesis) in Halorhabdus utahensis (strain DSM 12940 / JCM 11049 / AX-2).
